Organism: Saccharomyces cerevisiae S288C
EC: 2.6.1.85

Function
Catalyzes the biosynthesis of 4-amino-4-deoxychorismate (ADC) from chorismate and glutamine. Required for the synthesis of 4-aminobenzoate (PABA), an important component in tetrahydrofolate biosynthesis.

Reactions catalysed
Chorismate + L-Glutamine => L-Glutamic acid + 4-amino-4-deoxychorismate

Enzyme or complex: Aminodeoxychorismate synthase (ABZ1, UniProt P37254)